MNXR179081: TRANS-RXNBWI-115630.ce.maizeexp.DTDP-D-GLUCOSE_DTDP-D-GLUCOSE

Reaction: dTDP-alpha-D-glucose [side 1] = dTDP-alpha-D-glucose [side 2]
Mass and charge balanced. Transport between compartments.
Compounds:
- dTDP-alpha-D-glucose (MNXM1105949; chebi:57477), C16H24N2O16P2, charge -2, SMILES CC1=CN([C@H]2C[C@H](O)[C@@H](COP(=O)([O-])OP(=O)([O-])O[C@H]3O[C@H](CO)[C@@H](O)[C@H](O)[C@H]3O)O2)C(=O)NC1=O

The same reaction in each source database:
- ModelSEED rxn29900 (TRANS-RXNBWI-115630.ce.maizeexp.DTDP-D-GLUCOSE_DTDP-D-GLUCOSE): dTDPglucose [outside] = dTDPglucose [inside]
- ModelSEED rxn38772 (TRANS-RXNBWI-115630.cg.maizeexp.DTDP-D-GLUCOSE_DTDP-D-GLUCOSE): dTDPglucose [inside] = dTDPglucose [outside]
